Proposed signaling network integrating sugar and SL pathways in the regulation of LR formation
Decoding the sugar–strigolactone crosstalk: new frontier in plant growth and stress resilience. Yuhui Wang, et al. Hortic Res. 2026 Jan;13(1). PMC12881860, F3

Proposed signaling network integrating sugar and SL pathways in the regulation of LR formation. Sugars promote LR formation, with trehalose-6-phosphate (T6P) acting upstream of the energy sensors Sucrose non-fermenting-1-Related Protein Kinase 1 (SnRK1) and Target of Rapamycin (TOR) kinase. These energy signaling pathways ultimately converge on auxin signaling, particularly through Auxin Response Factor 19 (ARF19). Under favorable nutrient conditions, SLs repress LR development via a MORE AXILLARY GROWTH2 (MAX2)-dependent signaling pathway. In contrast, under nitrogen starvation, SLs promote LR formation by activating a regulatory cascade involving SQUAMOSA PROMOTER BINDING PROTEIN-LIKE (SPL) transcription factors, PIN-FORMED (PIN) auxin transporters, and ARF19. ARF19 thus emerges as a key integrative node, modulated by both sugar availability and SL signaling. Blue arrows represent activation, while red blunt-ended lines indicate repression. +N, nitrogen-rich condition; -N, nitrogen limitation
